A lipid-related gene of Caenorhabditis elegans (LIPID MAPS Proteome Database).

GO function: ATP binding (IEA); ATPase activity (IEA)
Domains: AAA+ ATPase domain; ABC transporter A, ABCA; ABC transporter, conserved site; ABC_transporter-like; P-loop containing nucleoside triphosphate hydrolase

Together, these records describe abt-2, Protein ABT-2 (Caenorhabditis elegans).